OptFlux repository model iCyj826: Flavonoid biosynthesis
Organism: an organism that the file does not name
7 reactions and 2 genes.
The model file names no subsystems; reactions are grouped by the subsystem or pathway that their identifiers have in BiGG, VMH, KEGG or MetaCyc, so a group may be only a fragment of its pathway.

1. (2S)-flavan-4-ol:NADP+ 4-oxidoreductase (rxn04462), EC 1.1.1.219
   H+ + NADPH + Naringenin ⇌ NADP + Apiforol  (cytosol)
   Genes: Cyan7822_0051 or Cyan7822_5544

2. leucodelphinidin:NADP+ 4-oxidoreductase (rxn03413), EC 1.1.1.219
   NADP + Leucodelphinidin ⇌ H+ + NADPH + Ampelopsin  (cytosol)
   Genes: Cyan7822_0051 or Cyan7822_5544

3. (2S)-flavan-4-ol:NADP+ 4-oxidoreductase (rxn03352), EC 1.1.1.219
   NADP + Luteoforol ⇌ H+ + NADPH + Eriodictyol  (cytosol)
   Genes: Cyan7822_0051 or Cyan7822_5544

4. leucocyanidin:NADP+ 4-oxidoreductase (rxn02598), EC 1.1.1.219
   NADP + Resivit ⇌ H+ + NADPH + Taxifolin  (cytosol)
   Genes: Cyan7822_0051 or Cyan7822_5544

5. cis-3,4-leucopelargonidin:NADP+ 4-oxidoreductase (rxn02238), EC 1.1.1.219
   NADP + cis-3,4-Leucopelargonidin ⇌ H+ + NADPH + Aromadendrin  (cytosol)
   Genes: Cyan7822_0051 or Cyan7822_5544

6. 5-deoxyleucopelargonidin:NADP+ 4-oxidoreductase (rxn07788), EC 1.1.1.219
   NADP + 5-Deoxyleucopelargonidin ⇌ H+ + NADPH + Garbanzol  (cytosol)
   Genes: Cyan7822_0051 or Cyan7822_5544

7. 5-deoxyleucocyanidin:NADP+ 4-oxidoreductase (rxn07789), EC 1.1.1.219
   NADP + Fisetinin-3,4-diol ⇌ H+ + NADPH + Fustin  (cytosol)
   Genes: Cyan7822_0051 or Cyan7822_5544